4-amino-3-hydroxybenzoate (cpd24192) in ModelSEED biochemistry

formula C7H6NO3, charge -1, mass 153.0; SMILES Nc1ccc(C(=O)[O-])cc1O; InChIKey NFPYJDZQOKCYIE-UHFFFAOYSA-M

Synonyms: 4-amino-3-hydroxybenzoic acid

MetaCyc CPD-14129

Consumed in:
- O2 + 4-amino-3-hydroxybenzoate => 2-amino-5-carboxymuconate-6-semialdehyde (rxn23408, EC 1.13.11.-)
- O2 + 4-amino-3-hydroxybenzoate => (2Z,4Z)-2-amino-5-carboxymuconate-6-semialdehyde (rxn48037)